# ITGAL
Organism: Homo sapiens

Complexes listed under this subunit:
- ITGAL, ICAM3 [PDB; PDB:1t0p]
- ITGAL, ICAM5 [PDB; PDB:3bn3]
- ITGAL x2 [PDB; PDB:3bqm, PDB:3eob, PDB:3f78, PDB:7kc6, PDB:3f74, PDB:1zop, PDB:7kc5, PDB:1xuo]